# zinc finger SWIM domain-containing protein 3
KEGG ortholog K17604
Symbol: ZSWIM3

## Functional classification
- KEGG Orthology (KO) > Brite Hierarchies > Protein families: metabolism > Protein phosphatases and associated proteins
- Protein phosphatases and associated proteins > Protein serine/threonine phosphatases > Phosphoprotein phosphatases (PPPs) > Protein phosphatase-1 > PP1-interacting proteins (PIPs)

## Genes in model organisms
- Homo sapiens (human): ZSWIM3
- Mus musculus (house mouse): Zswim3
- Arabidopsis thaliana (thale cress): FRS8
- Rattus norvegicus (rat): Zswim3
- Oryza sativa japonica (Japanese rice): 4343610, 4343903

## References
- Hendrickx A et al. Docking motif-guided mapping of the interactome of protein phosphatase-1. Chem Biol 16:365-71 (2009) doi:10.1016/j.chembiol.2009.02.012
- Lin R and Wang H. Arabidopsis FHY3/FAR1 gene family and distinct roles of its members in light control of Arabidopsis development. Plant Physiol 136:4010-22 (2004) doi:10.1104/pp.104.052191
